# hsa-miR-548h-5p

Organism: Homo sapiens
Source: miRTarBase
Content: experimentally tested microRNA to target interactions; genes are those of the organism named

Weak evidence from CLASH, PMID 23622248 (1):
KATNAL1

Weak evidence from HITS-CLIP, PMID 19536157 (4):
RYBP, SDAD1, SETD7, ZBTB37

Weak evidence from HITS-CLIP, PMID 23313552 (5):
MKI67, ITGB8, SLC43A3, PCGF5, AQP3

Weak evidence from HITS-CLIP, PMID 23706177 (1):
MTHFD1

Weak evidence from HITS-CLIP, PMID 23824327 (7):
LYRM2 KDM5A PRKG2 CTCFL PLEKHG7 CLDN16 EBNA1BP2

Weak evidence from HITS-CLIP, PMID 24906430 (1):
- SMIM15 (small integral membrane protein 15)

Weak evidence from HITS-CLIP, PMID 27418678 (3):
- ZNF395 (zinc finger protein 395)
- AKAP11 (A-kinase anchoring protein 11)
- MYO18A (myosin XVIIIA)

Weak evidence from PAR-CLIP, PMID 20371350 (31):
PLAGL2, GRPEL2, ZNF724, VDAC2, MAP2K1, YAP1, ZBTB43, CLDN12, MSANTD4, MPZL1, RCC2, CCDC80, PRRC1, THRAP3, RAB8B, ZWINT, TBC1D13, LEPROT, NHS, BMI1, SLC67A2, KIAA1586, KHSRP, FOXK1, KIF3A,
TNIP2, CBX3, COMMD3-BMI1, HSP90AA1, BACH1, BBS10

Weak evidence from PAR-CLIP, PMID 21572407 (50):
KPNA1, ABHD5, LIPA, HPRT1, HMGN2, PTP4A1, GPR27, PCMTD1, UBE2H, SPCS3, SYNCRIP, CHEK2, UBE2D2, FAM135A, FOXN2, SH3BGRL, RGPD4, METTL8, ATP5MC3, PRELID1, PTBP1, PARP15, PDE12, DR1, MKLN1,
SLC5A3, XKR9, GPC4, MAP2K4, ACSM2B, SLC35D4, XIAP, G3BP1, KLRC3, FAM53C, ESYT1, WBP4, SIK1, GIMAP4, RPL7L1, KLF7, H2BC5, SIX4, HOXA13, SPC25, ANGPTL3, ENPP5, PEX7, CRNKL1, KLHL28

Weak evidence from PAR-CLIP, PMID 22012620 (16):
ARL13B, CCNB1, CSE1L, EFNA5, ETNK1, FRY, GDE1, HMBOX1, IKZF5, PAFAH1B2, PANX1, RAB32, RBM4B, SHISA9, SLC9A4, TMEM41B

Weak evidence from PAR-CLIP, PMID 22100165 (17):
FEM1C, GTF2H5, MCC, MRPS5, NECTIN3, NEK7, PLET1, PRPS1L1, PTCHD1, SAMD8, SEM1, TM6SF1, VLDLR, ZDHHC21, ZNF207, ZNF562, ZNRF2

Weak evidence from PAR-CLIP, PMID 22291592 (1):
ZBTB20

Weak evidence from PAR-CLIP, PMID 23446348 (16):
- ACTN4 (actinin alpha 4)
- ANP32B (acidic nuclear phosphoprotein 32 family member B)
- BRIX1 (biogenesis of ribosomes BRX1)
- CYP20A1 (cytochrome P450 family 20 subfamily A member 1)
- DDIT4 (DNA damage inducible transcript 4)
- GRM5 (glutamate metabotropic receptor 5)
- LRRC55 (leucine rich repeat containing 55)
- MTHFD2 (methylenetetrahydrofolate dehydrogenase (NADP+ dependent) 2, methenyltetrahydrofolate cyclohydrolase)
- NPM3 (nucleophosmin/nucleoplasmin 3)
- POLR1B (RNA polymerase I subunit B)
- RSBN1 (round spermatid basic protein 1)
- TM9SF3 (transmembrane 9 superfamily member 3)
- TRA2B (transformer 2 beta homolog)
- YOD1 (YOD1 deubiquitinase)
- ZNF154 (zinc finger protein 154)
- ZNF711 (ZFX family zinc finger ZNF711)

Weak evidence from PAR-CLIP, PMID 23592263 (20):
DDB1, GTPBP2, AGO2, ERH, MDFIC, PEG10, IL6ST, SMAD5, ZBTB38, XRCC6, CEP120, ANKEF1, YWHAE, IPMK, PHB2, MTMR6, KIF2C, FAM3C, KLHL11, ALG9

Weak evidence from PAR-CLIP, PMID 24398324 (14):
PTBP2 SPRYD4 CDC50B TRIM37 UBE2D1 CAPZA1 CLIP1 CELSR3 INHBA CDK4 SVOP USP53 SPPL2A SMG1

Weak evidence from PAR-CLIP, PMID 26701625 (6):
- PTPN1 (protein tyrosine phosphatase non-receptor type 1)
- SDE2 (spliceosome associated SDE2)
- NACC2 (NACC family member 2)
- UHMK1 (U2AF homology motif kinase 1)
- PPP1R18 (protein phosphatase 1 regulatory subunit 18)
- PKD1 (polycystin 1, transient receptor potential channel interacting)

Weak evidence from PAR-CLIP, PMID 27292025 (6):
CD47 CDKL2 RBMS2 RDH11 TPRA1 ZMPSTE24
